Published model iSS724: Glycine, serine and threonine metabolism
Organism: an organism that the file does not name
4 reactions.
The model file names no subsystems; reactions are grouped by the subsystem or pathway that their identifiers have in BiGG, VMH, KEGG or MetaCyc, so a group may be only a fragment of its pathway.

1. Glycine N-methyltransferase, EC 2.1.1.156, 2.1.1.162, 2.1.1.20
   GLY + SAM => SAH + SARC  (cytoplasm)

2. Betaine-homocysteine S-methyltransferase, EC 2.1.1.5
   BET + HCYS => DMGLY + MET  (cytoplasm)

3. DMGDH
   DMGLY + FAD => FADH2 + FORA + SARC  (cytoplasm)

4. Phosphoserine phosphatase, EC 3.1.3.3
   3PSER => PI + SER  (cytoplasm)